TACSTD2 (Homo sapiens): relations recorded in Comparative Toxicogenomics Database
Pathway Commons computed the links between genes from records about chemicals. Many just mean that two genes share a chemical or a treatment in the cited papers.

TACSTD2 has its expression controlled by NOG [PMID 27188386]; TGFB1 [PMID 30165855].
TACSTD2 is affected by (-)-epigallocatechin 3-gallate [PMID 22079256]; 1-nitropyrene [PMID 19041380]; 17beta-estradiol [PMID 15289156, 20660070, 23019147, 24424067, 30165855]; 2,3,7,8-tetrachlorodibenzodioxine [PMID 12377990]; 2-palmitoylglycerol [PMID 37199045]; 4-\{[(5,5,8,8-tetramethyl-5,6,7,8-tetrahydronaphthalen-2-yl)carbonyl]amino\}benzoic acid [PMID 16982809]; 9-cis-retinoic acid [PMID 15982314]; Arsenic Trioxide [PMID 19128835]; Enterolactone [PMID 19167446]; Gold [PMID 29705079]; Licochalcone B [PMID 33647349]; Rosiglitazone [PMID 16982809]; afimoxifene [PMID 21233418]; all-trans-retinoic acid [PMID 15982314, 21934132]; amphotericin B [PMID 28534445]; belinostat [PMID 26272509, 27188386]; benzo[a]pyrene [PMID 27901495]; benzo[a]pyrene diol epoxide I [PMID 20018196]; bis(2-ethylhexyl) phthalate [PMID 31163220]; bisphenol A [PMID 23019147, 29718440, 30951980, 32156529]; butan-1-ol [PMID 29432896]; calcitriol [PMID 16002434, 26485663]; carbamazepine [PMID 25979313]; chloropicrin [PMID 26352163]; chromium(6+) [PMID 30690063].
TACSTD2 is affected by coumestrol [PMID 19167446]; cyclosporin A [PMID 27989131]; dimethylarsinous acid [PMID 23487506]; dorsomorphin [PMID 27188386]; estrogen [PMID 21233418]; ethanol [PMID 29432896]; genistein [PMID 15289156, 23019147]; hydrogen peroxide [PMID 20044591]; isobutanol [PMID 29432896]; isotretinoin [PMID 15982314]; mercury dibromide [PMID 26272509, 27188386]; methotrexate [PMID 24449571]; methyl methanesulfonate [PMID 23649840]; methylarsonous acid [PMID 23487506]; methylmercury chloride [PMID 23179753, 26272509]; p-chloromercuribenzoic acid [PMID 26272509, 27188386]; panobinostat [PMID 26272509, 27188386]; phenylmercury acetate [PMID 26272509, 27188386]; potassium chromate [PMID 22079256, 22714537]; progesterone [PMID 20660070]; silicon dioxide [PMID 25351596]; sodium arsenite [PMID 12377979]; testosterone [PMID 33359661]; tetrathiomolybdate(2-) [PMID 37290678]; trichostatin A [PMID 24935251, 26272509, 27188386, 28542535].
TACSTD2 is affected by valproic acid [PMID 23179753, 23527032, 24383497, 24935251, 25979313, 26272509 and 2 more]; vorinostat [PMID 26272509, 27188386].